Cog5 (MGI:MGI:2145130)
GO-CAM causal activity model. Organism: Mus musculus.

Annotated activities:
- Cog5 has no recorded molecular function [no data found: GO_REF:0000015]
- Cog5 acts causally upstream of or within inter-Golgi cisterna vesicle-mediated transport [sequence orthology: GO_REF:0000008]
Other statements:
- Cog5 (located in Golgi apparatus) [sequence orthology: GO_REF:0000008]